Lipid IV(A) biosynthesis in Acinetobacter baumannii (strain ACICU)

Class: Glycolipid biosynthesis

Sub-pathway: lipid IV(A) from (3R)-3-hydroxytetradecanoyl-[acyl-carrier-protein] and UDP-N-acetyl-alpha-D-glucosamine
Step 2 of 6: UDP-3-O-acyl-N-acetylglucosamine deacetylase, gene lpxC (ACICU_03528), UniProt B2I1I9, EC 3.5.1.108
  a UDP-3-O-[(3R)-3-hydroxyacyl]-N-acetyl-alpha-D-glucosamine + H2O = a UDP-3-O-[(3R)-3-hydroxyacyl]-alpha-D-glucosamine + acetate [RHEA:67816]
  Cofactors: Zn(2+)
  Evidence for the pathway: by sequence model
